MNXR120633: reaction in the MetaNetX namespace

Reaction: L-alanine (MNXM1105732) + H(+) (MNXM1) + 3-hydroxy-4-methylanthranilate (MNXM4334) = 3-hydroxy-4-methyl-D-kynurenine (MNXM164229) + H2O (WATER)
Mass and charge balanced.
EC numbers: 3.7.1

The same reaction in each source database:
- MetaCyc RXN-17069: 3-hydroxy-4-methyl-D-kynurenine + H2O => 3-hydroxy-4-methylanthranilate + L-alanine + H+
- ModelSEED rxn45725: H2O + 3-hydroxy-4-methyl-D-kynurenine = L-Alanine + H+ + 3-Hydroxy-4-methylanthranilate
